Reaction: alpha-N-Acetylneuraminyl-2,6-beta-D-galactosyl-1,4-N-acetyl-D-glucosaminyl-glycoprotein (MNXM10680) + CMP (MNXM1103302) = CMP-N-acetyl-beta-neuraminate (MNXM1103953) + beta-D-Galactosyl-1,4-N-acetyl-D-glucosaminyl-glycoprotein (MNXM1417)
Not balanced or not checked.
Compounds:
- alpha-N-Acetylneuraminyl-2,6-beta-D-galactosyl-1,4-N-acetyl-D-glucosaminyl-glycoprotein (MNXM10680; chebi:10311), C25H41N2O19*, charge 0, SMILES [*]O[C@@H]1O[C@H](CO)[C@@H](O[C@@H]2O[C@H](CO[C@]3(C(=O)O)C[C@H](O)[C@@H](NC(C)=O)[C@H]([C@H](O)[C@H](O)CO)O3)[C@H](O)[C@H](O)[C@H]2O)[C@H](O)[C@H]1NC(C)=O
- CMP (MNXM1103302; chebi:60377), C9H12N3O8P, charge -2, SMILES NC1=NC(=O)N([C@@H]2O[C@H](COP(=O)([O-])[O-])[C@@H](O)[C@H]2O)C=C1
- CMP-N-acetyl-beta-neuraminate (MNXM1103953; chebi:57812), C20H29N4O16P, charge -2, SMILES CC(=O)N[C@H]1[C@H]([C@H](O)[C@H](O)CO)O[C@](OP(=O)([O-])OC[C@H]2O[C@@H](N3C=CC(N)=NC3=O)[C@H](O)[C@@H]2O)(C(=O)[O-])C[C@@H]1O
- beta-D-Galactosyl-1,4-N-acetyl-D-glucosaminyl-glycoprotein (MNXM1417; keggC:C04791), C14H24NO11*, charge 0, SMILES [*]O[C@@H]1O[C@H](CO)[C@@H](O[C@@H]2O[C@H](CO)[C@H](O)[C@H](O)[C@H]2O)[C@H](O)[C@H]1NC(C)=O

The same reaction in each source database:
- KEGG: CMP-N-acetylneuraminate + beta-D-Galactosyl-1,4-N-acetyl-D-glucosaminyl-glycoprotein <=> CMP + alpha-N-Acetylneuraminyl-2,6-beta-D-galactosyl-1,4-N-acetyl-D-glucosaminyl-glycoprotein
- ModelSEED: CMP-N-acetylneuraminate + beta-D-Galactosyl-1,4-N-acetyl-D-glucosaminyl-glycoprotein = CMP + H+ + alpha-N-Acetylneuraminyl-2,6-beta-D-galactosyl-1,4-N-acetyl-D- glucosaminyl-glycoprotein

Names: CMP-N-acetylneuraminate:beta-D-galactosyl-1,4-N-acetyl-beta-D-glucosamine alpha-2,6-N-acetylneuraminyltransferase; CMP-N-acetylneuraminate:beta-D-galactosyl-1,4-N-acetyl-beta-D-; R05580; glucosamine alpha-2,6-N-acetylneuraminyltransferase; beta-galactoside alpha-(2,6)-sialyltransferase
EC numbers: 2.4.3.1 (beta-galactoside alpha-(2,6)-sialyltransferase); 2.4.99.1 (Transferred entry: 2.4.3.1)
Source identifiers: KEGG R05580, ModelSEED rxn03862
MetaNetX MNXR109696
